Mammalian sirtuins and metabolic reprogramming
Sirtuins are crucial regulators of T cell metabolism and functions. Imene Hamaidi, et al. Exp Mol Med. 2022 Mar;54(3):207-215. PMC8979958, F3

The entry of glucose into the cell is mediated by the glucose transporter Glut1. Glucose is then metabolized to pyruvate, which enters the mitochondrial tricarboxylic acid (TCA) cycle and generates reducing equivalents for ATP production via oxidative phosphorylation (OxPhos). During aerobic glycolysis, pyruvate is fermented into lactate in the cytoplasm despite the availability of oxygen for complete glucose oxidation; this process is called the Warburg effect. Glutamine enters cells using alanine, serine, cysteine-preferring transporter 2 (ASCT2), and it is converted into glutamate by glutaminase (GLS) and into α-ketoglutarate (α-KG) by glutamate dehydrogenase (GDH), which enters the TCA cycle for ATP production via OxPhos. Fatty acid molecules are catabolized into acetyl-CoA via fatty acid oxidation (FAO), and acetyl-CoA enters the TCA cycle for ATP production. Sirtuins are metabolic sensors that modulate a variety of metabolic pathways. Sirt1, Sirt3, and Sirt6 restrain the glycolytic pathway through hypoxia-inducible factor 1-alpha (HIF-1α) inhibition or direct effects. Sirt3 upregulates the OxPhos pathway by enhancing the activity of mitochondrial complexes I, II, and III and dampening reactive oxygen species (ROS) production. Sirt1 is also able to increase FAO by activating PPAR-α and PGC1, while Sirt3 upregulates FAO under caloric restriction conditions. Sirt2 deacetylates and inhibits the activity of many metabolic enzymes involved in glycolysis, glutaminolysis, the TCA cycle and FAO. Sirt3 and Sirt4 activate and inhibit glutaminolysis, respectively, by regulating GDH activity. Sirt6 impacts the glutaminolysis pathway by regulating c-Myc transcriptional activity. Sirt5 increases glycolysis by increasing the activity of the glycolytic enzyme GAPDH. Sirt7 can also repress HIF-1α and, therefore, may inhibit the transcription of glycolytic genes.

Text mining of the figure suggests these Homo sapiens genes: SIRT6, SIRT7, SIRT3, SIRT1, SIRT2, SIRT5, SIRT4, GLS
Text mining of the figure suggests these Mus musculus genes: Sirt6, Sirt7, Sirt3, Sirt1, Sirt2, Sirt5, Sirt4, Gls
